Ctsr (MGI:MGI:1861723)
Organism: Mus musculus
Type: Gene Ontology causal activity model

Annotated activities:
- Ctsr has cysteine-type peptidase activity [PMID 11004518]
- Ctsr acts causally upstream of or within protein catabolic process [PMID 11004518]
Other statements:
- Ctsr (located in lysosome) [PMID 11004518]